Organism: Homo sapiens

Regulation collected from pathway and interaction resources:
SRPK1 (SRSF protein kinase 1) activates [this gene product] [HINT, HPRD, InnateDB, IntAct, KEGG-MEDICUS, Lit-BM-17, PhosphoNetworks, PhosphoPoint, PhosphoSite, SIGNOR, SPIKE, Wang, iPTMnet, phosphoELM; PMID 10196197, 12565863, 17517895, 18342604, 23602568, 34316707, 9472028, 10390541, 8208298, 8798720, 18155240, 21045158, 24449914, 17145710]
CLK1 (Dual specificity protein kinase CLK1) activates [this gene product] [BioGRID, HINT, HPRD, HuRI, PhosphoNetworks, PhosphoPoint, SIGNOR, SPIKE, Wang; PMID 8798720, 12565863, 31064840, 34133714, 34316707, 8617202, 23707382, 16189514]
SRPK2 (SRSF protein kinase 2) activates [this gene product] [HINT, HPRD, InnateDB, PhosphoNetworks, PhosphoPoint, SIGNOR, SPIKE, Wang; PMID 10196197, 12565863, 23602568, 33961781, 9472028, 33602301, 16189514]
DYRK1A (Dual specificity tyrosine-phosphorylation-regulated kinase 1A) acts on [this gene product] [HINT, REACH, SIGNOR, iPTMnet; PMID 14623875, 34316707, 36950384, 18658135, 22132070]
CLK2 (Dual specificity protein kinase CLK2) activates [this gene product] [HINT, SIGNOR; PMID 33961781, 34316707, 8617202]
CLK3 (Dual specificity protein kinase CLK3) activates [this gene product] [HINT, PhosphoNetworks, SIGNOR, Wang; PMID 33961781, 34133714, 8617202]
ATM (Serine-protein kinase ATM) activates [this gene product] [SPIKE; PMID 18070599]
CD8A (T-cell surface glycoprotein CD8 alpha chain) inhibits [this gene product] [HPRD, Wang; PMID 10022843]
CDK11B (Cyclin-dependent kinase 11B) activates [this gene product] [SIGNOR; PMID 25529026]
CDK12 (Cyclin-dependent kinase 12) acts on [this gene product] [HPRD, PhosphoPoint; PMID 11683387]
CLK4 (Dual specificity protein kinase CLK4) activates [this gene product] [SIGNOR; PMID 8617202]
IRAK2 (Interleukin-1 receptor-associated kinase-like 2) inhibits [this gene product] [SIGNOR; PMID 28990926]
NEK2 (Serine/threonine-protein kinase Nek2) inhibits (majority of sources) or activates [this gene product] [PhosphoNetworks, SIGNOR, Wang; PMID 24369428]
PRKAB1 (5'-AMP-activated protein kinase subunit beta-1) acts on [this gene product] [PhosphoSite; PMID 32453427]
PRKACA (cAMP-dependent protein kinase catalytic subunit alpha) activates [this gene product] [PhosphoSite, SIGNOR, iPTMnet; PMID 22393468]
SRP54 (Signal recognition particle subunit SRP54) activates [this gene product] [SIGNOR; PMID 8816452]
Signalling regulators without a cited paper, each activates [this gene product]: AKT1, ARAF, EPHA3, GSK3A, MAPKAPK5, PAK1, PRKCZ, WEE1 [PhosphoNetworks, Wang]; DYRK4, FGR, FYN, MAP4K2 [Wang]
Signalling regulators without a cited paper, each acts on [this gene product]: PRKAA1, PRKAG2 [PhosphoSite]
MYC (Myc proto-oncogene protein) induces transcription of [this gene product] [DoRothEA-A, ENCODE-proximal, ExTRI, HTRI, HTRIdb, RegNetwork, TFactS, TRED, TRRUST, DoRothEA confidence A; PMID 12747840, 18414489, 22545246, 23935626]
E2F4 (Transcription factor E2F4) regulates transcription of [this gene product] [ENCODE-proximal, HTRIdb, JASPAR, PAZAR, DoRothEA confidence C; PMID 17531812]
E2F6 (Transcription factor E2F6) induces transcription of [this gene product] [ENCODE-proximal, HTRI, HTRIdb, DoRothEA confidence D; PMID 12909625]
SRSF2 (Serine/arginine-rich splicing factor 2) induces transcription of [this gene product] [IntAct; PMID 23663783]
hsa-miR-10a-5p targets the mRNA of [this gene product] [miRTarBase, miRecords; PMID 21118818, 20506192]
hsa-miR-10b-5p targets the mRNA of [this gene product] [miRTarBase, miRecords; PMID 21118818, 33982889]
hsa-miR-7-5p targets the mRNA of [this gene product] [miRTarBase; PMID 20385090, 33565360]
hsa-miR-1246 targets the mRNA of [this gene product] [miRTarBase; PMID 32819370]
hsa-miR-505 targets the mRNA of [this gene product] [miRTarBase; PMID 20923760]
MALAT1 acts on [this gene product] [LncRNADisease; PMID 20864030]
Malat1 acts on [this gene product] [lncrnadb; PMID 20149803]
Phosphorylation at Ser119 by PRKACA [PhosphoSite, SIGNOR; PMID 22393468]
Phosphorylation at Ser133 by PRKAG2 [PhosphoSite]; PRKAA1 [PhosphoSite]; PRKAB1 [PhosphoSite]
Phosphorylation at Ser205 by SRPK1 [HPRD, PhosphoNetworks, PhosphoSite, phosphoELM]
Phosphorylation at Ser207 by SRPK1 [PhosphoNetworks, PhosphoSite]
Phosphorylation at Ser209 by SRPK1 [PhosphoNetworks, PhosphoSite]
Phosphorylation at Ser211 by SRPK1 [PhosphoNetworks, PhosphoSite]
Phosphorylation at Ser213 by SRPK1 [PhosphoNetworks, PhosphoSite]
Phosphorylation at Ser215 by SRPK1 [PhosphoNetworks, PhosphoSite]
Phosphorylation at Ser217 by SRPK1 [PhosphoNetworks, PhosphoSite]
Phosphorylation at Ser219 by SRPK1 [PhosphoNetworks, PhosphoSite]
Phosphorylation at Ser221 by SRPK1 [PhosphoNetworks, PhosphoSite]
Phosphorylation at Ser223 by SRPK1 [PhosphoNetworks, PhosphoSite]
Phosphorylation at Ser225 by SRPK1 [HPRD, PhosphoNetworks, PhosphoSite]
Phosphorylation at Ser227 by SRPK1 [HPRD, PhosphoNetworks, PhosphoSite]
Phosphorylation at Ser238 by DYRK1A [REACH, SIGNOR; PMID 18658135, 22132070]
Binding partners, no direction known: C1QBP [HPRD, SPIKE; PMID 10022843, 16713569]; CIR1 [Lit-BM-17, SPIKE; PMID 15652350]; DIDO1 [HPRD, SPIKE; PMID 16189514]; LNX1 [HPRD, SPIKE; PMID 16189514, 16713569]; LUC7L3 [HPRD, SPIKE; PMID 12565863]; NFYA [HPRD, IntAct, SPIKE; PMID 15243141, 17145710]; NXF1 [HINT, HPRD, IntAct, Lit-BM-17, SPIKE; PMID 15184380, 18596238, 34133714, 21988832, 15210956, 17145710]; PRPF4 [HINT, HPRD, SPIKE; PMID 11418604, 15452250, 16189514]; PSIP1 [HPRD, Lit-BM-17; PMID 9885563]; RNPS1 [HINT, IntAct, Lit-BM-17, SPIKE; PMID 17353931, 22365833, 17145710]; RRP1B [HINT, IntAct; PMID 20926688, 23604122]; SCAF11 [HINT, HPRD, SPIKE; PMID 33961781, 9447963, 16713569]; SNRNP70 [HINT, HPRD, IntAct, Lit-BM-17; PMID 18559666, 33961781, 9685421, 9799243]; [this gene product] [HINT, Lit-BM-17; PMID 8816452, 9799243]; SRSF10 [HINT, IntAct; PMID 33961781, 22365833]; TNPO3 [HINT, HPRD; PMID 24449914, 10366588, 10713112]; TOP1 [BioGRID, HINT, HPRD, InnateDB, Lit-BM-17, SPIKE; PMID 12270705, 9611241, 15848144, 17481653, 8639538, 20805487, 17145710]; U2AF1 [HINT, HPRD, IntAct, Lit-BM-17, SPIKE; PMID 18559666, 8816452, 9799243, 8261509, 21988832, 16189514]; U2AF2 [DIP, HINT, HPRD, IntAct, Lit-BM-17, SPIKE; PMID 9582097, 33961781, 16189514, 26641092, 16713569]; YWHAG [HINT, IntAct, SPIKE; PMID 17353931, 33961781, 17145710]

Intercellular roles and location: intracellular

Target: SRSF1
Identifier: Q07955
Protein name: Serine/arginine-rich splicing factor 1